MNXR201045: reaction in the MetaNetX namespace

Reaction: a 3'-end 3'-phospho-ribonucleotide-RNA (MNXM1090132) + N(pros)-(5'-guanosyl-phosphono)-L-histidyl-[RNA ligase] (MNXM1563260) = a 3'-terminal ribonucleotide 3'-(5'-diphosphoguanosine)-RNA (MNXM1563261) + L-histidyl-[RNA ligase] (MNXM1563262)
Not balanced or not checked.
Compounds:
- a 3'-end 3'-phospho-ribonucleotide-RNA (MNXM1090132; rheaG:10463)
- N(pros)-(5'-guanosyl-phosphono)-L-histidyl-[RNA ligase] (MNXM1563260; rheaG:17425)
- a 3'-terminal ribonucleotide 3'-(5'-diphosphoguanosine)-RNA (MNXM1563261; rheaG:17426)
- L-histidyl-[RNA ligase] (MNXM1563262; rheaG:17427)

The same reaction in each source database:
- Rhea 68088: N(pros)-(5'-guanosyl-phosphono)-L-histidyl-[RNA ligase] + a 3'-end 3'-phospho-ribonucleotide-RNA + H(+) = a 3'-terminal ribonucleotide 3'-(5'-diphosphoguanosine)-RNA + L-histidyl-[RNA ligase]
